SfmD, Heme-containing peroxygenase (MITE MITE0000311; uniprot B0CN28, genpept ABI22134.1)

Organism: Streptomyces lavendulae
Cluster: saframycin A, saframycin B (MIBiG BGC0000422)
Cofactors: Ascorbic acid, Heme, Fe
SfmD catalyzes the regioselective hydroxylation of 3-methyl-l-tyrosine (3-Me-l-Tyr) to produce 3-hydroxy-5-methyl-l-tyrosine (3-OH-5-Me-l-Tyr). However, it can also hydroxylate L-Tyr.

Reaction 1: monooxygenation. hydroxylating 3-Me-l-Tyr to 3-OH-5-Me-l-Tyr
  Cc1cc(CC(N)C(=O)O)ccc1O => Cc1cc(CC(N)C(=O)O)cc(O)c1O (Heme-containing peroxygenase; SfmD catalyzes the regioselective hydroxylation of 3-methyl-l-tyrosine (3-Me-l-Tyr) to produce 3-hydroxy-5-methyl-l-tyrosine (3-OH-5-Me-l-Tyr) ) [intermediate]
  reaction SMARTS: [#6:1]1(-[#6:13]):[#6:2](-[#8:14]):[#6:3]:[#6:4]:[#6:5](-[#6:7]-[#6:8](-[#7:11])-[#6:9](=[#8:12])-[#8:10]):[#6:6]:1>>[#6:1]1(-[#6:13]):[#6:2](-[#8:14]):[#6:3](-[#8]):[#6:4]:[#6:5](-[#6:7]-[#6:8](-[#7:11])-[#6:9](=[#8:12])-[#8:10]):[#6:6]:1
  evidence: Knock-out studies; doi:10.1039/D0SC06369J
Reaction 2: monooxygenation. Hydroxylating L-Tyr to 3-OH-L-Tyr due to substrate promiscuity
  N[C@H](C(O)=O)Cc1ccc(O)cc1 => N[C@H](C(O)=O)Cc1ccc(O)c(O)c1 (Converts L-Tyr to 3-OH-L-Tyr in the saframycin A pathway.) [intermediate]
  reaction SMARTS: [#7:1]\[#6@:2](-[#6:11](-[#8:13])=[#8:12])-[#6:3]-[#6:4]1:[#6:10]:[#6:9]:[#6:7](-[#8:8]):[#6:6]:[#6:5]:1>>[#7:1]\[#6@:2](-[#6:11](-[#8:13])=[#8:12])-[#6:3]-[#6:4]1:[#6:10]:[#6:9]:[#6:7](-[#8:8]):[#6:6](-[#8]):[#6:5]:1
  evidence: Heterologous expression, In vitro assay; doi:10.1074/jbc.M111.306316

References: doi:10.1039/D0SC06369J